Hydroxymethylglutaryl-CoA Reductase Inhibitors
Homo sapiens, Comparative Toxicogenomics Database, MeSH D019161

Hydroxymethylglutaryl-CoA Reductase Inhibitors results in increased degradation of protein:
- MARCHF6 (PMID 30545937)

Hydroxymethylglutaryl-CoA Reductase Inhibitors results in decreased degradation of protein:
- SQLE (PMID 30545937)

Interactions in context:
- APOE gene polymorphism results in increased susceptibility to Hydroxymethylglutaryl-CoA Reductase Inhibitors (PMID 17289397)
- CYP2D6 gene polymorphism results in increased metabolism of Hydroxymethylglutaryl-CoA Reductase Inhibitors (PMID 17289397)
- HTR3B gene SNP results in increased susceptibility to Hydroxymethylglutaryl-CoA Reductase Inhibitors (PMID 17600820)
- HTR7 gene SNP results in increased susceptibility to Hydroxymethylglutaryl-CoA Reductase Inhibitors (PMID 17600820)
- Cholesterol inhibits the reaction [Hydroxymethylglutaryl-CoA Reductase Inhibitors results in decreased degradation of SQLE protein] (PMID 30545937)

Effects on cell and tissue processes:
- Hydroxymethylglutaryl-CoA Reductase Inhibitors results in increased negative regulation of cell population proliferation, in Femoral Artery, Muscle, Smooth, Vascular, Cells, Cultured (PMID 8216498)
- Hydroxymethylglutaryl-CoA Reductase Inhibitors results in increased negative regulation of cholesterol biosynthetic process, in Femoral Artery, Muscle, Smooth, Vascular, Cells, Cultured (PMID 8216498)
- Hydroxymethylglutaryl-CoA Reductase Inhibitors results in increased positive regulation of humoral immune response mediated by circulating immunoglobulin, in Blood (PMID 23953224)
